One subsystem of Koduru2022 - Lactobacillus salivarius ATCC 11741 (BioModels MODEL2210190008), a genome-scale metabolic model of Ligilactobacillus salivarius DSM 20555 = ATCC 11741: 7 reactions and 7 genes.

1. glucose 1 phosphate thymidylyltransferase, EC 2.7.7.24
   dTTP + D-Glucose 1-phosphate + H+ -> dTDPglucose + Diphosphate  (cytoplasm)
   Genes: COBRAProtein192 [HMPREF0545_RS07690]

2. dTDPglucose 4,6-dehydratase, EC 4.2.1.46
   dTDPglucose -> dTDP-4-dehydro-6-deoxy-D-glucose + H2O  (cytoplasm)
   Genes: COBRAProtein455 [HMPREF0545_RS07700]

3. dTDP-4-dehydrorhamnose 3,5-epimerase, EC 5.1.3.13
   dTDP-4-dehydro-6-deoxy-D-glucose <-> dTDP-4-dehydro-6-deoxy-L-mannose  (cytoplasm)
   Genes: COBRAProtein453 [HMPREF0545_RS07695]

4. dTDP-4-dehydrorhamnose reductase, EC 1.1.1.133
   dTDP-6-deoxy-L-mannose + NADP+ <-> dTDP-4-dehydro-6-deoxy-L-mannose + H+ + NADPH  (cytoplasm)
   Genes: COBRAProtein454 [HMPREF0545_RS07705]

5. L-rhamnose isomerase, EC 5.3.1.14
   L-Rhamnose <-> L-Rhamnulose  (cytoplasm)
   Genes: COBRAProtein427 [HMPREF0545_RS01100]

6. rhamnulokinase, EC 2.7.1.5
   ATP + L-Rhamnulose -> ADP + H+ + L-Rhamnulose 1-phosphate  (cytoplasm)
   Genes: COBRAProtein428 [HMPREF0545_RS01110]

7. Rhamnulose-1-phosphate aldolase, EC 4.1.2.19
   L-Rhamnulose 1-phosphate <-> Dihydroxyacetone phosphate + L-Lactaldehyde  (cytoplasm)
   Genes: COBRAProtein429 [HMPREF0545_RS01095]

Genes: COBRAProtein192, COBRAProtein427, COBRAProtein428, COBRAProtein429, COBRAProtein453, COBRAProtein454, COBRAProtein455

Subsystem: Polyketide sugar unit biosynthesis